Regulon: SO4468 regulon
Species: Shewanella sediminis HAW-EB3
Database: RegPrecise 3
Regulator family: TetR
Regulator locus tag: Ssed_0287
Regulog: SO4468 - Shewanellaceae
Regulator type: Transcription factor
Regulation mode: repressor
Size: 3 genes in 2 operons
Method: comparative genomics reconstruction; positions are relative to the first gene's start codon

Regulated operons:
- SO4469-Sbal_0270. Site: CTAGACGACTGGTCTACTAA at -59 (score 6). Genes: SO4469 (Ssed_0286): Alcohol dehydrogenase, iron-containing; Sbal_0270 (Ssed_0285): ThiJ/PfpI family protein.
- SO4468. Site: CTAGACGACCGGTCTATTCT at -36 (score 5.5). Genes: SO4468 (Ssed_0287): Transcriptional regulator, TetR family.
